Reaction: NADH (MNXM10) + H(+) (MNXM1) + catechol (MNXM731896) = cyclohexa-3,5-diene-1,2-diol (MNXM48130) + NAD(+) (MNXM8)
Mass and charge balanced.
Compounds:
- NADH (MNXM10; chebi:57945), C21H27N7O14P2, charge -2, SMILES NC(=O)C1=CN([C@@H]2O[C@H](COP(=O)([O-])OP(=O)([O-])OC[C@H]3O[C@@H](N4C=NC5=C4N=CN=C5N)[C@H](O)[C@@H]3O)[C@@H](O)[C@H]2O)C=CC1
- H(+) (MNXM1; mnx:PROTON), H, charge 1, SMILES [H+]
- catechol (MNXM731896; chebi:18135), C6H6O2, charge 0, SMILES OC1=CC=CC=C1O
- cyclohexa-3,5-diene-1,2-diol (MNXM48130; chebi:18887), C6H8O2, charge 0, SMILES OC1C=CC=CC1O
- NAD(+) (MNXM8; chebi:57540), C21H26N7O14P2, charge -1, SMILES NC(=O)C1=CC=C[N+]([C@@H]2O[C@H](COP(=O)([O-])OP(=O)([O-])OC[C@H]3O[C@@H](N4C=NC5=C4N=CN=C5N)[C@H](O)[C@@H]3O)[C@@H](O)[C@H]2O)=C1

The same reaction in each source database:
- SABIO-RK: NAD+ + Benzene dihydrodiol = NADH + H+ + Catechol

Names: 3alpha-hydroxysteroid 3-dehydrogenase (Si-specific)
EC numbers: 1.1.1.50 (3alpha-hydroxysteroid 3-dehydrogenase (Si-specific))
Source identifiers: SABIO-RK 11283
MetaNetX MNXR130380
